ACAP1 (ArfGAP with coiled-coil, ankyrin repeat and PH domains 1)
Homo sapiens, PhosphoSitePlus regulatory sites

Protein type: GAP; GAP, ARF; Motility/polarity/chemotaxis
UniProt: Q15027

Modified sites with a known effect (1):
- S554 phosphorylation: SIRPRPGsLRSKPEP | function: molecular association, regulation | process: cell motility, altered | protein binding: ITGB1 (induced) | PMID 16256741
